Type: synthetic organic, approved drug

Targets:
β1-adrenoceptor [ADRB1] (agonist, partial agonist; pKi 9.7-10.2; human; PMID 20590599, 26385885, 41485077)
β1-adrenoceptor [ADRB1] (agonist, partial agonist; pEC50 7.9-10.0; human; PMID 20590599, 26385885, 41485077)
β1-adrenoceptor [ADRB1] (antagonist, partial agonist; pKd 9.7-10.2; human; PMID 20590599, 26385885, 41485077)
β2-adrenoceptor [ADRB2] (agonist, partial agonist; pKi 9.9-10.5; human; PMID 20590599, 26385885, 41485077)
β2-adrenoceptor [ADRB2] (agonist, partial agonist; pEC50 9.8-10.3; human; PMID 20590599, 26385885, 41485077)
β2-adrenoceptor [ADRB2] (antagonist, partial agonist; pKi 9.9-10.5; human; PMID 20590599, 26385885, 41485077)
β3-adrenoceptor [Adrb3] (agonist; pEC50 7.6; mouse; PMID 8719421)
β3-adrenoceptor [Adrb3] (agonist; pKi 7.7; mouse; PMID 8719421)
β3-adrenoceptor [ADRB3] (agonist, partial agonist; pEC50 7.9-8.8; human; PMID 8719421, 20590599)
β3-adrenoceptor [ADRB3] (agonist, partial agonist, non-selective; pKi 8.4-8.7; human; PMID 8719421, 21152092, 20590599, 7557816)
β3-adrenoceptor [ADRB3] (antagonist, partial agonist; pKi 8.4-8.7; human; PMID 8719421, 21152092, 20590599, 7557816)

Ligand: carazolol